# UDP-N-acetyl-D-galactosamine:glycoprotein-alpha-L-fucosyl-(1,2)-D-galactose 3-N-acetyl-D-galactosaminyltransferase
KEGG reaction R04423

[Equation]
UDP-N-acetyl-D-galactosamine + alpha-L-Fucosyl-1,2-beta-D-galactoside <=> UDP + N-Acetyl-alpha-D-galactosaminyl-(1,3)-[alpha-L-fucosyl-(1,2)]-D-galactoside

[Compounds]
  UDP (C00015, C9H14N2O12P2)
  UDP-N-acetyl-D-galactosamine (C00203, C17H27N3O17P2)
  alpha-L-Fucosyl-1,2-beta-D-galactoside (C04648, C12H21O10R)
  N-Acetyl-alpha-D-galactosaminyl-(1,3)-[alpha-L-fucosyl-(1,2)]-D-galactoside (C06483, C20H34NO15R)

[Substrate-product pairs]
  UDP / UDP-N-acetyl-D-galactosamine (RC00005)
  alpha-L-Fucosyl-1,2-beta-D-galactoside / N-Acetyl-alpha-D-galactosaminyl-(1,3)-[alpha-L-fucosyl-(1,2)]-D-galactoside (RC00049)

[Enzymes]
  glycoprotein-fucosylgalactoside alpha-N-acetylgalactosaminyltransferase (EC 2.4.1.40)

[Cross-references]
  RHEA: 19024
